Relations of Homo sapiens GPT in HumanCyc, through Pathway Commons
The pairs below are inferred automatically from reactions and complexes. Any citations are for those, not for the pair itself.

GPT catalyses a step that follows the step catalysed by AADAT [PMID 1931970, 12126930, 18620547]; AASS [PMID 235294, 1169916, 1931970, 10775527]; ABAT [PMID 1931970, 7851425, 11238307]; AGXT [PMID 1931970, 6783036]; AGXT2 [PMID 1931970, 20018850]; ALDH4A1 [PMID 1931970, 3944130, 8621661, 22516612]; ASNS [PMID 1931970, 2564390, 2886907, 9119391, 11863375]; BCAT1 [PMID 1931970, 6933702, 9119391, 9165094, 9866202, 11863375 and 2 more]; BCAT2 [PMID 1931970, 6933702, 11170829]; CAD [PMID 19472, 1931970, 4684686, 6469715, 8619816, 9119391 and 2 more]; CISD1 [PMID 1931970, 36194135]; CTH [PMID 1931970, 19261609, 23600844]; CTPS1 [PMID 1931970, 9119391, 10899599, 11863375, 16179339, 16820675]; CTPS2 [PMID 1931970, 9119391, 10899599, 11863375, 16179339, 16820675]; D2HGDH [PMID 1931970, 15070399]; FTCD [PMID 1931970, 7901203, 9119391, 10773664, 11863375, 12815595]; GFPT1 [PMID 1460020, 1931970, 9119391, 10198162, 11842094, 11863375 and 1 more]; GFPT2 [PMID 1460020, 1931970, 9119391, 10198162, 11842094, 11863375 and 1 more]; GGT5 [PMID 9080, 19463, 1931970, 2573352, 8813074, 9119391 and 6 more]; GLS [PMID 1931970, 10719215]; GLS2 [PMID 1931970, 17267261]; GMPS [PMID 1931970, 7706277, 8089153, 9119391, 11863375, 23816837]; GOT1 [PMID 1931970, 2225456, 2241899, 3346220, 6930651, 7113743 and 9 more]; GOT1L1 [PMID 1931970]; GOT2 [PMID 1931970, 17442055, 21998747].
GPT catalyses a step that follows the step catalysed by HOGA1 [PMID 1931970, 21998747]; IDH1 [PMID 319948, 894284, 1931970, 3003502, 4436326, 5114531 and 5 more]; IDH2 [PMID 11969, 319948, 894284, 1931970, 3003502, 4436326 and 4 more]; KYAT1 [PMID 1931970, 7883047, 8908429, 9866202, 10559215, 10756023 and 5 more]; KYAT3 [PMID 1931970]; KYNU [PMID 1931970, 9180257, 11863375]; L2HGDH [PMID 1931970]; LDHD [PMID 1931970, 11863375, 11955284, 12127981]; ME1 [PMID 1931970, 1935931, 1993674, 7757881, 9119391, 11863375 and 4 more]; ME2 [PMID 1931970]; ME3 [PMID 1931970]; MOCOS [PMID 1931970]; MPST [PMID 1931970, 4828222, 11863375, 16107337]; NADSYN1 [PMID 1931970, 9119391, 11863375, 12547821]; NFS1 [PMID 1931970, 18650437]; NPL [PMID 1931970, 9119391, 11863375, 16147865, 22692205]; OPLAH [PMID 1931970, 9119391, 9516961, 9751079, 11863375, 21651516]; PFAS [PMID 1931970, 8110788, 9119391, 11863375, 18388293]; PKLR [PMID 1296212, 1896471, 1931970, 1968061, 2040271, 3003500 and 16 more]; PKM [PMID 1296212, 1854723, 1896471, 1931970, 1968061, 2040271 and 17 more]; PPAT [PMID 762062, 1931970, 4348202, 4726295, 8106516, 8380692 and 4 more]; PSAT1 [PMID 1931970, 9866202, 11863375, 12633500, 16489927]; SCLY [PMID 1931970]; SDS [PMID 1931970, 18342636]; SLC16A1 [PMID 1931970].
GPT catalyses a step that follows the step catalysed by SLC16A7 [PMID 1931970, 7835905, 8476015, 9425115, 9508842, 9649795 and 7 more]; SLC16A8 [PMID 1931970]; SLC1A1 [PMID 1931970, 7914198, 9119391, 11242046, 11863375, 14530974 and 2 more]; SLC1A2 [PMID 1931970, 7521911, 9119391, 11242046, 11863375, 14530974 and 3 more]; SLC1A3 [PMID 1931970, 9119391, 11242046, 11863375, 14730707, 16116111 and 1 more]; SLC1A4 [PMID 1931970, 11824937, 11863375, 14502423, 14530974]; SLC1A6 [PMID 1931970, 9119391, 11242046, 11863375, 14530974, 16116111 and 1 more]; SLC36A1 [PMID 1931970, 11390972, 11863375, 11959859, 12809675]; SLC38A5 [PMID 1931970, 10823827, 11863375, 12845534]; SLC6A18 [PMID 1931970, 19478081]; TAT [PMID 1931970, 6128088, 7999802, 9119391, 11863375, 16602095 and 2 more].
GPT catalyses a step that precedes the step catalysed by AADAT [PMID 1931970, 12126930, 18620547]; AARS1 [PMID 1931970, 7654687, 9119391, 11863375, 16906134]; AARS2 [PMID 1931970]; AASS [PMID 235294, 1169916, 1931970, 10775527]; ABAT [PMID 1931970, 7851425, 11238307]; ADHFE1 [PMID 1931970]; AGXT [PMID 1931970, 6783036]; AGXT2 [PMID 1931970, 20018850]; ALKBH1 [PMID 1931970]; ALKBH3 [PMID 1931970]; ALKBH4 [PMID 1931970]; ALKBH5 [PMID 1931970]; ALKBH7 [PMID 1931970]; ASPH [PMID 1931970]; BBOX1 [PMID 1931970, 6497835, 9119391, 9753662, 9866202, 11863375 and 2 more]; BCAT1 [PMID 1931970, 6933702, 9119391, 9165094, 9866202, 11863375 and 2 more]; BCAT2 [PMID 1931970, 6933702, 11170829]; CISD1 [PMID 1931970, 36194135]; EARS2 [PMID 1931970]; EPRS1 [PMID 1931970]; FPGS [PMID 1931970, 8662720, 10777604, 11863375]; FTO [PMID 1931970]; GAD1 [PMID 1924293, 1931970, 8088791, 10673368, 11863375]; GAD2 [PMID 1924293, 1931970, 8088791, 10673368, 11863375]; GCLC [PMID 1931970, 9675072, 11863375, 16608839].
GPT catalyses a step that precedes the step catalysed by GCLM [PMID 1931970, 9675072, 11863375, 16608839]; GLUL [PMID 1931970, 8551033, 9359847, 11863375, 19895308]; GOT1 [PMID 1931970, 2225456, 2241899, 3346220, 6930651, 7113743 and 9 more]; GOT1L1 [PMID 1931970]; GOT2 [PMID 1931970, 17442055, 21998747]; JMJD7 [PMID 1931970, 9119391, 11863375, 15676025, 19819225, 29915238]; KDM3A [PMID 1931970, 16603237, 27337104]; KDM5C [PMID 1931970, 27337104]; KDM6B [PMID 1931970, 27337104]; KDM8 [PMID 1931970, 9119391, 11863375, 22851697, 24100311, 29563586]; KYAT1 [PMID 1931970, 8908429, 9866202, 10559215, 10756023, 11863375 and 4 more]; KYAT3 [PMID 1931970]; LDHA [PMID 1931970, 2440048, 11276087, 11377399, 11863375, 15240094]; LDHAL6A [PMID 1931970, 2440048, 11377399, 11863375, 15240094]; LDHAL6B [PMID 1931970, 2440048, 11377399, 11863375, 15240094]; LDHB [PMID 1931970, 2440048, 11276087, 11377399, 11863375, 15240094]; LDHC [PMID 1931970, 11276087]; NAGS [PMID 1931970, 7126172]; PHYH [PMID 1931970, 8954107, 9565335, 10767344, 21683154]; PSAT1 [PMID 1931970, 11863375, 12633500]; RIMKLA [PMID 1931970]; RIOX1 [PMID 1931970, 23103944]; RIOX2 [PMID 1931970, 23103944]; SLC17A6 [PMID 1931970, 11432869, 11863375, 12811560, 15383652]; SLC17A7 [PMID 1931970, 11432869, 11863375, 12811560, 15383652].
GPT catalyses a step that precedes the step catalysed by SLC17A8 [PMID 1931970, 11432869, 11863375, 12811560, 15383652]; SLC3A2 [PMID 1931970, 7358676, 10734121, 10863037, 11863375, 14770310]; SLC7A11 [PMID 1931970, 7358676, 11863375, 14770310]; TAT [PMID 1931970, 6128088, 7999802, 9119391, 11863375, 16602095 and 2 more]; TET1 [PMID 1931970, 20639862, 21817016]; TMLHE [PMID 627563, 1931970, 9866202, 11431483, 11802770, 11863375 and 1 more]; TYW1 [PMID 1931970]; TYW5 [PMID 1931970, 20972222]; VDAC1 [PMID 1931970, 23233904]; VDAC2 [PMID 1931970]; VDAC3 [PMID 1931970].